Pathway figure: Purinergic Modulation of Activity in the Developing Auditory Pathway
Paper: Purinergic Modulation of Activity in the Developing Auditory Pathway. Sasa Jovanovic, et al. Neurosci Bull. 2020 Nov;36(11):1285-1298. PMC7674525, F2

Caption: Schematic of the proposed mechanism controlling the inner hair cell membrane potential. ATP, spontaneously released through connexin Cx 26 and Cx 30 hemichannels (1), binds to the auto- and heteroreceptors P2Y1, P2Y2, and P2Y4 (2) on inner supporting cells (ISCs). G-protein coupled P2YRs activate the PLC-IP3signaling pathway that elevates the intracellular Ca2+ concentration. Connexin gap junctions (3) allow diffusion of IP3 and Ca2+ to neighboring ISCs, thus building an intercellular Ca2+ wave that reaches the vicinity of IHCs. Elevated [Ca2+]i activates the TMEM16A channel (4), leading to Cl– efflux that is balanced by K+ efflux through the leak K+ channels (5). The rise in extracellular K+ concentration depolarizes the IHC, resulting in a series of Ca2+-dependent APs shaped mainly by the KV delayed rectifier K+ channel (6) and the CaV1.3 Ca2+ channel (7). Further sculpting of the IHC firing pattern is achieved via SK2 K+ channel (8) that is activated by the Ca2+ influx through the surrounding α9α10 nicotinic ACh receptors (9) and P2X3 receptors (10). Additional Ca2+ entry and IHC depolarization might be achieved through P2X2 receptors (11) located in the proximity of stereocilia. AF, spiral ganglion neuron afferent fiber; EF, medial olivocochlear efferent fiber.
